Automatic matches of the figure's words to Homo sapiens gene names (unchecked): SAT1, KSR1, TFPI, AGXT, PLCE1, PLCG2, PLCB4, PLCB1, KSR2, PLCZ1, PLCG1, SPTLC2, PLCD3, PLCB2, PLCB3, PLCD1, PLCD4

Caption: Fig. 1. A representation of the metabolic pathway displaying the enzymatic interconversions and structures of plant sphingolipids. Known yeast gene orthologues are listed in parentheses following abbreviated enzyme designations. Plant genes predicted to be involved in sphingolipid metabolism are not shown but are described in the text. Enzymatic steps modifying long‐chain bases and amide‐linked acyl chains via hydroxylation and/or desaturation are thought to utilize ceramide, glucosylceramide or inositolphosphorylceramide as substrate, but acyl‐chain elongation precedes ceramide formation, and the hydroxylation of free sphinganine has been demonstrated. Inositolphosphorylceramide is thought to be the precursor to complex glycophosphosphingolipids but the glycosyltransferases presumably required have not been identified. In addition to free sphinganine (d18:0) and 4‐hydroxysphinganine (t18:0, phytosphingosine), other long‐chain bases present in plants include cis and trans isomers of 8‐sphingenine (d18:1Δ8), 4,8‐sphingadienine (d18:2Δ4,8) and 4‐hydroxy‐8‐sphingenine (t18:1Δ8), shown here as constituents of ceramide, glucosylceramide and inositolphosphorylceramide, respectively. Sphingosine (d18:1Δ4trans, 4‐sphingenine) is shown as the phosphorylated derivative. The acyl chain amide‐linked in the ceramide shown is a nonhydroxy saturated C24 chain (lignocerate), whereas that of inositolphosphorylceramide and glucosylceramide is the α‐hydroxylated counterpart. Enzyme abbreviations: CERase, ceramidase; GCase, glucosylceramidase; GCS, glucosylceramide synthase; IPCS, inositolphophorylceramide synthase; KSR, 3‐ketosphinganine reductase; LCBK, long‐chain base kinase; LCBPL; long‐chain base‐phosphate lyase; LCBPP, long‐chain base‐phosphate phosphatase; PLC, phospholipase C; SAT, sphinganine acyltransferase; SH, sphinganine hydroxylase; SPT, serine palmitoyltransferase.
Paper: A Post‐genomic Approach to Understanding Sphingolipid Metabolism in Arabidopsis thaliana. TERESA M. DUNN, et al. Ann Bot. 2004 May;93(5):483-497. PMC4242313
Pathway figure: Post‐genomic Approach to Understanding Sphingolipid Metabolism in Arabidopsis thaliana
